Phosphate import ATP-binding protein pstB (pstB, b3725, UniProt P0AAH0); also called ABC phosphate transporter, Phosphate-transporting ATPase

Organism: Escherichia coli K-12 MG1655
EC: 7.3.2.1
Location: Cell inner membrane; Peripheral membrane protein
General function: Involved in nucleotide binding
Specific function: Part of the ABC transporter complex pstSACB involved in phosphate import. Responsible for energy coupling to the transport system

Reactions:
ADP + Phosphate + 4 Hydrogen ion + Heme + Nickel(2+) + Iron chelate + Taurine + Molybdate + Magnesium + Fe3+ + Potassium + Polyamine + vitamin B12 + Sulfate + glycerol-3-phosphate + Phosphonate + D-Maltose <=> Adenosine triphosphate + 3 Hydrogen ion + Water (R00086; PMID 21988831)
Adenosine triphosphate + Water + phosphate(Out) => ADP + Inorganic phosphate + phosphate(In)

Metabolites:
Adenosine triphosphate; ADP; Hydrogen ion; Inorganic phosphate; Phosphate; Water

Gene Ontology:
Component: cell part; membrane
Function: adenyl nucleotide binding; adenyl ribonucleotide binding; anion transmembrane transporter activity; ATP binding; ATPase activity; binding; catalytic activity; hydrolase activity; hydrolase activity, acting on acid anhydrides; hydrolase activity, acting on acid anhydrides, in phosphorus-containing anhydrides; inorganic anion transmembrane transporter activity; inorganic phosphate transmembrane transporter activity; ion transmembrane transporter activity; nucleoside binding; nucleoside-triphosphatase activity; nucleotide binding; phosphate transmembrane transporter activity; phosphate transmembrane-transporting ATPase activity; purine nucleoside binding; pyrophosphatase activity; substrate-specific transmembrane transporter activity; transmembrane transporter activity; transporter activity
Process: anion transport; establishment of localization; inorganic anion transport; ion transport; phosphate transport; transport

References:
PMID 2993631, PMID 9278503, PMID 7686882, PMID 8682808, PMID 16738553, PMID 3881386